EC 2.4.1.383: GDP-Man:alpha-L-Rha-(1->3)-alpha-D-Gal-PP-Und beta-1,4-mannosyltransferase (BRENDA)
Synonyms: El-specific beta-mannosyl transferase, GDP-alpha-D-Man:alphaRha1->3alphaGal-PP-Und beta-(1->4)-mannosyltransferase, GDP-Man:alphaLRha1->3alphaDGal-PP-Und beta1->4-mannosyltransferase, ManTbeta4, rfbO, wbaO
MetaCyc pathways: Salmonella enterica serotype O:3,10 O antigen biosynthesis; Salmonella enterica serotype O:9,46 O antigen biosynthesis; Salmonella enterica serotype O:9,46,27 O antigen biosynthesis